SynGO synapse annotation of Tnik
GO-CAM causal activity model. Organism: Rattus norvegicus.
Rationale: Fig 2C-E, TNIK is localized in excitatory synapses and enriched in the postsynaptic density. Literal: "More specifically, the punctate staining of TNIK colocalized extensively with the puncta of PSD-95 and the AMPA receptor subunit GluR1, suggesting that TNIK is found at excitatory synapses (Figure 2c). Critically, TNIK also colocalized with DISC1 dendritic puncta in primary hippocampal neurons (Figure 2c). Electron microscopy provided further evidence that TNIK is present in dendritic spines and localized both to pre- and postsynaptic compartments, with enrichment in the latter (Figure 2d). This pattern is very similar to that observed for DISC1 (Figure 2d). The postsynaptic localization of TNIK was confirmed biochemically after fractionation of rat hippocampi, which showed TNIK to be greatly enriched in PSD fractions, alongside DISC1 (Figure 2e". Experimental description: Rat brains are used for the ultrastructure localization of TNIK at synapses and biochemical fractionation experiments, hippocampal cultures from rats are used for the immunolocalization of TNIK to excitatory synapses. Literal from M&M: "Electron microscopy All procedures relating to the care and treatment of animals were in accordance with the institutional and National Institutes of Health guidelines. Pentobarbital- anesthetized (60mgkg-1 intraperitoneal) male Sprague-Dawley rats (3-5 months old, Charles River, Raleigh, NC, USA) were intracardially perfused with heparinized saline followed by 500 ml of fixative." "Rat hippocampal and cortical neuronal cultures were prepared from 18-day-old embryonic rats as previously described.37" "Synaptosome and PSD fractionation of rat brain The fractionation was performed as previously described.24"
Gene products: Tnik

Annotated activities:
1. activity of Tnik [cell fractionation, cell-based assay, confocal microscopy, electron microscopy, immunodetection assay: PMID 20838393]
   occurs in: postsynaptic density, intracellular component (part of glutamatergic synapse (part of hippocampal formation)) [PMID 20838393]